L-arabinotriose (cpd23822) in ModelSEED biochemistry

formula C15H26O13, charge 0, mass 414.0; SMILES OC[C@@H]1O[C@@H](OC[C@@H]2O[C@@H](OC[C@@H]3OC(O)[C@H](O)[C@H]3O)[C@H](O)[C@H]2O)[C@H](O)[C@H]1O; InChIKey OUGBMVAQMSBUQH-AVVLTFFASA-N

Synonyms: (1->5)-alpha-L-arabinotriose; alpha-1,5-L-Arabinotriose

KEGG C20571; MetaCyc CPD-13296

Formed in:
- H2O [inside] + ATP [inside] + L-arabinotriose [outside] => ADP [inside] + Phosphate [inside] + H+ [inside] + L-arabinotriose [inside] (rxn18518, EC 3.6.3.18)